EC 2.5.1.69: lavandulyl diphosphate synthase (BRENDA)
Reaction: 2 dimethylallyl diphosphate = +
Synonyms: CDS, FDS-5, LPPS
BRENDA pathways: isoprenoid biosynthesis
KEGG pathways: Biosynthesis of secondary metabolites; Terpenoid backbone biosynthesis
MetaCyc pathways: (3R)-linalool biosynthesis; (3S)-linalool biosynthesis; all-trans-farnesol biosynthesis; bisabolene biosynthesis (engineered); geranyl diphosphate biosynthesis; ipsdienol biosynthesis; linalool biosynthesis I; mono-trans, poly-cis decaprenyl phosphate biosynthesis; stellatic acid biosynthesis; trans, trans-farnesyl diphosphate biosynthesis; viridicatumtoxin biosynthesis

Protein:
- ssp. spiciformis; Artemisia tridentata [Thulasiram 2008]
- A0A140UHQ1; Lavandula lanata [Liu 2016b]
- FDS-5 (Q7XYS8); Artemisia spiciformis [Lee 2017]
- FDS-5 (Q7XYS8) (big sagebrush); Artemisia spiciformis [Hemmerlin 2003]
- LPPS (M4QSY7); Lavandula x intermedia [Demissie 2013, Liu 2016a, Adal 2020]

Reaction and mechanism:
- 2 dimethylallyl diphosphate = diphosphate + lavandulyl diphosphate (the two dimethylallyl diphosphate molecules, both allylic diphosphates, condense via a so-called head-to-middle condensation to form the (C10) monterpene, lavandulyl diphosphate. The enzyme structure is similar to that of the bacterial cis-prenyl synthase, undecaprenyl diphosphate synthase, and contains an allylic site (S1) in which dimethylallyl diphosphate ionizes and a second site (S2) which houses the dimethylallyl diphosphate nucleophile. Both S-thiolo-dimethylallyl diphosphate and S-thiolo-isopentenyl diphosphate bind intact to S2, but are cleaved to (thio)diphosphate, in S1. His78 is essential for catalysis and is proposed to facilitate diphosphate release in S1, while the P1 phosphate in S2 abstracts a proton from the lavandulyl carbocation to form the LPP product, structure-based catalytic mechanism, overview); Lavandula x intermedia [Liu 2016a]

Natural substrates and products:
- 2 dimethylallyl diphosphate -> diphosphate + lavandulyl diphosphate; Lavandula x intermedia [Liu 2016a]
- 2 dimethylallyl diphosphate -> diphosphate + lavandulyl diphosphate (a branching reaction); Artemisia spiciformis [Hemmerlin 2003]
- 2 dimethylallyl diphosphate -> diphosphate + lavandulyl diphosphate (the product lavandulyl diphosphate is a precursor to the fragrance lavandulol); Lavandula lanata [Liu 2016b]

Substrates and products:
- multifunctional enzyme that catalyzes three competing isoprenoid condensation reactions: chain elongation, cyclopropanation, and branching, substrate specificity, product analysis, overview; Artemisia spiciformis [Hemmerlin 2003]
- no substrate: isopentenyl diphosphate; Lavandula x intermedia [Demissie 2013]
- 2 dimethylallyl diphosphate -> (R)-lavandulol + (R)-maconelliol + diphosphate (product: in presence of alkaline phosphatase, chimera c98f produces a 6:5 mixture of (R)-lavandulol and (R)-maconelliol and a small amount of planococcyl alcohol); Artemisia tridentata [Thulasiram 2008]
- 2 dimethylallyl diphosphate -> diphosphate + chrysanthemyl diphosphate (reaction of EC 2.5.1.67, chrysanthemyl diphosphate synthase is an inefficient promiscuous enzyme, which synthesizes the irregular monoterpenes chrysanthemyl diphosphate (CPP), lavandulyl diphosphate (LPP), and trace quantities of maconelliyl diphosphate (MPP) from two molecules of DMAPP, and couples IPP to DMAPP to give GPP); Artemisia spiciformis [Lee 2017]
- 2 dimethylallyl diphosphate -> diphosphate + chrysanthemyl diphosphate (reaction of EC 2.5.1.67, chrysanthemyl diphosphate synthase, a cyclopropanation; product: an irregular monoterpene product); Artemisia spiciformis [Hemmerlin 2003]
- 2 dimethylallyl diphosphate -> diphosphate + lavandulyl diphosphate; Lavandula lanata, Lavandula x intermedia [Liu 2016b, Adal 2020]
- 2 dimethylallyl diphosphate -> diphosphate + lavandulyl diphosphate (chrysanthemyl diphosphate synthase is an inefficient promiscuous enzyme, which synthesizes the irregular monoterpenes chrysanthemyl diphosphate (CPP), lavandulyl diphosphate (LPP), and trace quantities of maconelliyl diphosphate (MPP) from two molecules of DMAPP, and couples IPP to DMAPP to give GPP); Artemisia spiciformis [Lee 2017]
- 2 dimethylallyl diphosphate -> diphosphate + lavandulyl diphosphate (enzyme specifically catalyzes the head-to-middle condensation of two dimethylallyl diphosphate units to lavandulyl diphosphate); Lavandula x intermedia [Demissie 2013]
- dimethylallyl diphosphate + isopentenyl diphosphate -> diphosphate + geranyl diphosphate (reaction of EC 2.5.1.1, chrysanthemyl diphosphate synthase is an inefficient promiscuous enzyme, which synthesizes the irregular monoterpenes chrysanthemyl diphosphate (CPP), lavandulyl diphosphate (LPP), and trace quantities of maconelliyl diphosphate (MPP) from two molecules of DMAPP, and couples IPP to DMAPP to give GPP); Artemisia spiciformis [Lee 2017]
- isopentenyl diphosphate + dimethylallyl diphosphate -> diphosphate + geranyl diphosphate; Lavandula x intermedia [Adal 2020]
- isopentenyl diphosphate + dimethylallyl diphosphate -> diphosphate + geranyl diphosphate (reaction of EC 2.5.1.10, geranyltranstransferase, a chain elongation); Artemisia spiciformis [Hemmerlin 2003]

Metals and ions:
- Mg2+ (required, 2 mM); Artemisia spiciformis [Hemmerlin 2003]
- Mg2+ (required, activates); Lavandula x intermedia [Liu 2016a]

KM:
- enzyme displays a sigmoidal saturation curve and Hill coefficient of 2.7, pH 8.0, 30°C; Lavandula x intermedia [Demissie 2013]
- 0.208 mM for dimethylallyl diphosphate (pH 8.0, 30°C); Lavandula x intermedia [Demissie 2013]

kcat:
- 0.1 s-1 for dimethylallyl diphosphate (pH 8.0, 30°C); Lavandula x intermedia [Demissie 2013]

Function:
- enzyme structure comparisons, ligand binding structure analysis, residue H78 is essential for catalysis, modelling, overview; Lavandula x intermedia [Liu 2016a]
- the enzyme structure is similar to that of the bacterial cis-prenyl synthase, undecaprenyl diphosphate synthase, and contains an allylic site (S1) in which dimethylallyl diphosphate ionizes and a second site (S2) which houses the dimethylallyl diphosphate nucleophile. Both S-thiolo-dimethylallyl diphosphate and S-thiolo-isopentenyl diphosphate bind intact to S2, but are cleaved to (thio)diphosphate, in S1. His78 is essential for catalysis and is proposed to facilitate diphosphate release in S1, while the P1 phosphate in S2 abstracts a proton from the lavandulyl carbocation to form the LPP product, structure-based mechanism, overview; Lavandula x intermedia [Liu 2016a]
- evolution (Artemisia tridentata chrysanthemyl diphosphate synthase is an example of an enzyme that has evolved recently from a highly specialized parent. The origins of farnesyl diphosphate synthase date back to the very beginning of cellular life, and the enzyme has perfected its ability to catalyze chain-elongation. In contrast, Artemisia tridentata chrysanthemyl diphosphate synthase has recently evolved from Artemisia tridentata diphosphate synthase, presumably by gene duplication and random mutagenesis but is still a promiscuous inefficient catalyst in comparison with farnesyl diphosphate synthase); Artemisia spiciformis [Lee 2017]
- physiological function (geranyl diphosphate synthase small subunit SSU1 can modify the chain-length specificity of geranylgeranyl diphosphate synthase GGPPS, but has no effect on lavandulyl diphosphate synthase LPPS activity); Lavandula x intermedia [Adal 2020]
- physiological function (the enzyme catalyzes the formation of C10 mononterpene lavandulyl diphosphate, the precursor of the fragrances (R)-lavandulol and (R)-lavandulyl acetate); Lavandula x intermedia [Liu 2016a]

Expression:
- regulatory mechanisms other than transcriptional control of LPPS regulate precursor partitioning in lavender flowers; Lavandula x intermedia [Adal 2020]

Localisation:
- plastid; Artemisia spiciformis [Hemmerlin 2003]

Source tissue:
- flower; Lavandula x intermedia [Adal 2020]

Post-translational modification:
- proteolytic modification (the pre-enzyme contains an N-terminal plastidial targeting sequence); Artemisia spiciformis [Hemmerlin 2003]

Variants:
- chimera c98f, constructed by replacing the first 98 residues in Artemisia tridentata ssp. spiciformis farnesyl diphosphate synthase with the corresponding sequence from Artemisia tridentata chrysanthemyl diphosphate synthase is able to produce a 6:5 mixture of (R)-lavandulol and (R)-maconelliol and a small amount of planococcyl alcohol in presence of alkaline phosphatase. Chimeric proteins constructed from farnesyl diphosphate synthase, which catalyzes chain elongation, and chrysanthemyl diphosphate synthase, which catalyzes cyclopropanation, catalyze all four of the known isoprenoid coupling reactions to give a mixture of geranyl diphosphate by chain elongation, chrysanthemyl diphosphate by cyclopropanation, lavandulyl diphosphate by branching, and maconelliyl and planococcyl diphosphate by cyclobutanation; Artemisia tridentata [Thulasiram 2008]
- expression of truncated proteins with 30, 50, or 55 N-terminal residues deleted. The DELTA30- and DELTA50 proteins are unstable; Lavandula lanata [Liu 2016b]
- H78N (site-directed mutagenesis, inactive mutant); Lavandula x intermedia [Liu 2016a]
- W100V (site-directed mutagenesis, the mutant shows 15% of wild-type activity); Lavandula x intermedia [Liu 2016a]
- Y139F (site-directed mutagenesis, the mutant shows 62% of wild-type activity); Lavandula x intermedia [Liu 2016a]

Subunits:
- x * 34500, SDS-PAGE; Lavandula x intermedia [Demissie 2013]

Molecular weight:
- 34500 Da (x * 34500, SDS-PAGE); Lavandula x intermedia [Demissie 2013]

pH optimum:
- 7 (assay at); Artemisia spiciformis [Hemmerlin 2003]
- 8; Lavandula x intermedia [Demissie 2013]

pH range:
- 6-9 (pH profile); Artemisia spiciformis [Hemmerlin 2003]

Temperature optimum:
- 30 °C; Lavandula x intermedia [Demissie 2013]
- 37 °C (assay at); Artemisia spiciformis [Hemmerlin 2003]

Crystal structure:
- purified recombinat DELTA55 LPPS enzyme mutant as dimeric apo-protein and with ligands bound, soaking of LPPS crystals with S-thiolo-dimethylallyl diphosphate and with S-thiolo-isopentenyldiphosphate, X-ray diffraction structure determination and analysis at 1.87 A resolution; Lavandula x intermedia [Liu 2016a]
- truncated protein with 55 N-terminal residues deleted (DELTA55 protein) is successfully expressed, and crystallized. Crystals diffract to 1.87 A resolution. The enzyme crystallizes in the orthorhombic space group C222(1); Lavandula lanata [Liu 2016b]

Cloning:
- expression in Escherichia coli; Lavandula x intermedia [Demissie 2013, Adal 2020]
- gene FDS-5, cDNA library screening, DNA and amino acid sequence determination and analysis, phylogenetic tree, functional expression of N-terminally His6-tagged enzyme in Escherichia coli strain XA90, expression of the fusion FDS-5 transit peptide-GFP protein in Nicotiana tabacum cv. xanthi cells with plastidial localization; Artemisia spiciformis [Hemmerlin 2003]
- recombinant expression of truncated mutant enzymes with 30, 50, or 55 N-terminal residues deleted. The DELTA30 and DELTA50 proteins are unstable but the DELTA55 protein is successfully expressed; Lavandula x intermedia [Liu 2016a]

Purification:
- recombinant N-terminally His6-tagged enzyme from Escherichia coli strain XA90 by nickel affinity chromatography to over 95% purity; Artemisia spiciformis [Hemmerlin 2003]
- recombinant protein; Lavandula x intermedia [Demissie 2013]

Names used:
- CDS; Artemisia spiciformis [Hemmerlin 2003]
- FDS-5; Artemisia spiciformis [Hemmerlin 2003]
- LPPS; Lavandula x intermedia, Lavandula lanata [Demissie 2013, Liu 2016a, Liu 2016b, Adal 2020]

References:
[Hemmerlin 2003] Hemmerlin, A.; Rivera, S.B.; Erickson, H.K.; Poulter, C.D. Enzymes encoded by the farnesyl diphosphate synthase gene family in the big sagebrush Artemisia tridentata ssp. spiciformis (2003), J. Biol. Chem., 278, 32132-32140.
[Thulasiram 2008] Thulasiram, H.V.; Erickson, H.K.; Poulter, C.D. A common mechanism for branching, cyclopropanation, and cyclobutanation reactions in the isoprenoid biosynthetic pathway (2008), J. Am. Chem. Soc., 130, 1966-1971.
[Demissie 2013] Demissie, Z.A.; Erland, L.A.; Rheault, M.R.; Mahmoud, S.S. The biosynthetic origin of irregular monoterpenes in Lavandula: isolation and biochemical characterization of a novel cis prenyl diphosphate synthase gene - lavandulyl diphosphate synthase (2013), J. Biol. Chem., 288, 6333-6341.
[Liu 2016a] Liu, M.; Chen, C.C.; Chen, L.; Xiao, X.; Zheng, Y.; Huang, J.W.; Liu, W.; Ko, T.P.; Cheng, Y.S.; Feng, X.; Oldfield, E.; Guo, R.T.; Ma, Y. Structure and function of a head-to-middle prenyltransferase: lavandulyl diphosphate synthase (2016), Angew. Chem. Int. Ed. Engl., 55, 4721-4724.
[Liu 2016b] Liu, M.; Chen, C.C.; Chen, L.; Xiao, X.; Zheng, Y.; Huang, J.W.; Liu, W.; Ko, T.P.; Cheng, Y.S.; Feng, X.; Oldfield, E.; Guo, R.T.; Ma, Y. Structure and function of a ''head-to-middle'' prenyltransferase Lavandulyl diphosphate synthase (2016), Angew. Chem. Int. Ed. Engl., 55, 4721-4724 .
[Lee 2017] Lee, J.S.; Pan, J.J.; Ramamoorthy, G.; Poulter, C.D. Structure-function studies of Artemisia tridentata farnesyl diphosphate synthase and chrysanthemyl diphosphate synthase by site-directed mutagenesis and morphogenesis (2017), J. Am. Chem. Soc., 139, 14556-14567 .
[Adal 2020] Adal, A.M.; Mahmoud, S.S. Short-chain isoprenyl diphosphate synthases of lavender (Lavandula) (2020), Plant Mol. Biol., 102, 517-535 .